# Kir4.1-dystrophin complex
Organism: Mus musculus
Source: CORUM 5.0

Subunits:
1. Dmd
2. Kcnj10